Pathway figure: Main production and uptake mechanism of exosomes
Paper: Tumorigenesis, diagnosis, and therapeutic potential of exosomes in liver cancer. Hongbo Wang, et al. J Hematol Oncol. 2019;12:133. PMC6902437, Fig. 1
Candidate Homo sapiens genes, from OCR of the figure and alias matching: CLTA, CLTB, CLTC, VPS4A, WNT6, WNT7A, WNT7B, WNT8A, WNT8B, WNT11, WNT2B, WNT9A, WNT9B, WNT10A, WNT5B, WNT3A, WNT10B, WNT16, WNT4, WNT1, WNT2, WNT3, WNT5A

Caption: Schematic diagram of the main production and uptake mechanism of exosomes. a. The formation of exosomes. Endocytosis encapsulates the substances to form an early endosome that continue to mature into MVBs containing ILVs. (I) ESCRT-dependent pathway: (1) Ubiquitinated cargo activates nearby ECSRT0 to recruit more cargos to the vicinity. (2) Activated ESCRT0 further activates downstream ESCRTI and ESCRTII to form a large polymeric complex that further closes the lipid membrane invagination. (3) ESCRTII then induces the activation and polymerization CHMP4 subunit of ESCRTIII, which can lead to the formation of ILV. (4) The formation of ILV activates the nearby Vps-4 complex to dissociate CHMP4 from the lipid membrane into recycling. (II) ESCRT-independent pathway: (1) Cargo located close to the endosome lipid membrane enters the lipid membrane microdomains enriched in ceramide. (2) Cargo is enveloped in the invaginated pocket with the assistance of various tetraspanins, transmembrane proteins and lipids and (3) eventually forms ILV. MVB containing ILVs is transported to the vicinity of lysosome for degradation. MVB can also be delivered to the vicinity of specific plasma membrane, and anchor and fuse to the plasma membrane to secret the ILVs to form exosomes. b. Association and uptake of exosomes. (I) Exosomes can recognize and bind to the recipient cells and transmit specific signals. (II) Exosomes enter target cells by clathrin-dependent endocytosis. (III) Exosomes enter target cells by clathrin-independent macropinocytosis or phagocytosis pathway. (IV) Exosomes enter cells by lipid rafts, such as caveolae, mediated endocytosis. Depending on the needs of the cells, the exosomal contents are released into the cytosol, the exosomes are transported to the lysosome for degradation and digestion, or the exosomes fuse with cell membrane again and are released to accomplish the transcellular transport
